Pyridoxine 5'-phosphate biosynthesis in Methylorubrum populi (strain ATCC BAA-705 / NCIMB 13946 / BJ001) (Methylobacterium populi)

Class: Cofactor biosynthesis

Sub-pathway: pyridoxine 5'-phosphate from D-erythrose 4-phosphate
Step 4 of 5: 4-hydroxythreonine-4-phosphate dehydrogenase, gene pdxA (Mpop_3923), UniProt B1ZAJ4, EC 1.1.1.262
  4-(phosphooxy)-L-threonine + NAD(+) = 3-amino-2-oxopropyl phosphate + CO2 + NADH [RHEA:32275]
  Cofactors: Zn(2+), Mg(2+), Co(2+)
  Location: Cytoplasm
  Function: Catalyzes the NAD(P)-dependent oxidation of 4-(phosphooxy)-L-threonine (HTP) into 2-amino-3-oxo-4-(phosphooxy)butyric acid which spontaneously decarboxylates to form 3-amino-2-oxopropyl phosphate (AHAP).
  Evidence for the pathway: by sequence model
